Organism: Nautilia profundicola (strain ATCC BAA-1463 / DSM 18972 / AmH)

Sub-pathway: beta-alanine from L-aspartate
Step 1 of 1: Aspartate 1-decarboxylase, gene panD (NAMH_1689), UniProt B9L6T1, EC 4.1.1.11
  L-aspartate + H(+) = beta-alanine + CO2 [RHEA:19497]
  Cofactors: pyruvate
  Location: Cytoplasm
  Function: Catalyzes the pyruvoyl-dependent decarboxylation of aspartate to produce beta-alanine.
  Evidence for the pathway: by sequence model

Sub-pathway: (R)-pantothenate from (R)-pantoate and beta-alanine
Step 1 of 1: Pantothenate synthetase, gene panC (NAMH_1383), UniProt B9L5Y8, EC 6.3.2.1
  (R)-pantoate + beta-alanine + ATP = (R)-pantothenate + AMP + diphosphate + H(+) [RHEA:10912]
  Location: Cytoplasm
  Evidence for the pathway: by sequence model

Pathway: (R)-pantothenate biosynthesis (cofactor biosynthesis) in Nautilia profundicola (strain ATCC BAA-1463 / DSM 18972 / AmH).
